Text mining of the figure suggests these Homo sapiens genes: TMC6, SCARNA10, DHCR7-DT, GCG, CD80, STING1, PDCD1, RPL17

Caption: Nanotechnology-driven STING regulation in inflammatory diseases. (A) The STING inhibitor H-151 was encapsulated in LNCs to form H-151, which induced GLP-2 secretion while selectively targeting the cGAS–STING pathway and its downstream markers (TBK1 and pTBK1). This formulation also reduced pro-inflammatory cytokine levels (TNF-α and CXCL10) in mouse macrophages146. Reprinted with the permission from Ref. 146. Copyright © 2025, Mol Pharm. (B) Bionic SNP@TEC enhances AKI treatment by coordinating both innate and adaptive immune responses. It targets renal tubular cells via homologous targeting, delivering antagonists that suppress inflammation caused by STING activation. Additionally, SNP@TEC, through its cell membrane PD-L1, blocks CD80 on dendritic cells, inhibiting T cell activation and promoting anti-inflammatory adaptive immunity147. Reprinted with the permission from Ref. 147. Copyright © 2024, Nano Today
Paper: Nanotechnology-driven STING regulation for on-demand therapy. Qianwen Mu, et al. Acta Pharm Sin B. 2026 May;16(5). PMC13198241, F8
Pathway figure: Nanotechnology-driven STING regulation in inflammatory diseases
